Targeting Metabolic Pathways of Myeloid Cells Improves Cancer Immunotherapy
Targeting Metabolic Pathways of Myeloid Cells Improves Cancer Immunotherapy. Jianying Li, et al. Front Cell Dev Biol. 2021;9:747863. PMC8721007, F2

The metabolic features of MDSCs. The tumor-infiltrating MDSCs upregulate glycolysis pathway to support their expansion, while promoting amino acid and fatty acid metabolism to support their immunosuppressive function. “↑” indicates “increase.” HK, hexokinase; PFK1, Phosphofructokinase 1; PKM2, Pyruvate kinase isozymes M1/M2; NMDAR, N-methyl-d-aspartate receptor; LDHA, Lactate dehydrogenase A; GLS, Glutaminase; CPT1A, Carnitine Palmitoyltransferase 1A; HADHA, Hydroxyacyl-CoA Dehydrogenase Trifunctional Multienzyme Complex Subunit Alpha; ACADM, Acyl-CoA Dehydrogenase Medium Chain.

Automatic matches of the figure's words to Homo sapiens gene names (unchecked): HK2, HK1, LDHA, GLS, CD36, HADHA, CPT1A, ACADM, ACY1
